Relations of Homo sapiens MVB12A in Comparative Toxicogenomics Database, through Pathway Commons
This database curates links between chemicals and genes. Its gene-to-gene pairs are inferred by rule, often only because both genes are linked to the same chemical, so the cited papers may not show a direct effect.

MVB12A has its expression controlled by NOG [PMID 27188386].
MVB12A is affected by Arsenic [PMID 25304211]; FR900359 [PMID 37730182]; Resveratrol [PMID 23557933]; acrylamide [PMID 32763439]; benzo[a]pyrene [PMID 27901495]; caffeine [PMID 35688186]; cobalt dichloride [PMID 19320972]; copper(II) sulfate [PMID 19549813]; cytarabine [PMID 21198554]; disodium selenite [PMID 18175754]; dorsomorphin [PMID 27188386]; doxorubicin [PMID 29803840]; entinostat [PMID 27188386]; methylmercury chloride [PMID 27188386]; nickel atom [PMID 24768652, 25583101]; panobinostat [PMID 26272509, 27188386]; phenylmercury acetate [PMID 26272509, 27188386]; propanal [PMID 26079696]; sodium arsenite [PMID 33939924]; temozolomide [PMID 31758290]; testosterone [PMID 33359661]; thimerosal [PMID 27188386]; valproic acid [PMID 17963808, 23179753, 25979313, 27188386].
MVB12A is in a complex with CAPRIN1.